# T-box(Trp) regulon

Organism: Anoxybacillus flavithermus WK1
Source: RegPrecise 3
Regulator type: RNA regulatory element
Size: 1 genes in 1 operons
Method: comparative genomics reconstruction; positions are relative to the first gene's start codon

Regulated operons:
- trpS. Element: CCGATGCGATGACGA... at -274 (score 141.1). Genes: trpS (Aflv_2135): Tryptophanyl-tRNA synthetase (EC 6.1.1.2).

Biological process: Amino acid metabolism
Effector: Trp-tRNA
Regulator family: RF00230
Regulog: T-box(Trp) - Bacillales
